Operon: oxyR
Species: Escherichia coli K-12 MG1655
Database: RegulonDB 14.5
Location: 4158490-4159407, forward strand
Promoter sequences: the transcription start is the capital letter

Genes in order:
1. oxyR (b3961): DNA-binding transcriptional dual regulator OxyR

Transcription units:
- oxyR, from promoter oxyRp2 (sigma38), start -33 from oxyR, sequence tgagcaattatcagtcagaatgcttgatagggataatcgttcattgctattctacctatcGccatgaactatcgtggcgat; activated by CRP-cyclic-AMP; repressed by OxyR. Unrated evidence, PMID 1717343, 12589799, 12948384, 29659799.
- oxyR, from promoter oxyRp (sigma70), start -33 from oxyR, sequence tgagcaattatcagtcagaatgcttgatagggataatcgttcattgctattctacctatcGccatgaactatcgtggcgat; activated by CRP-cyclic-AMP; repressed by OxyR. Unrated evidence, PMID 1717343, 12589799, 12948384, 29659799.
